Ortholog: lycopene cyclase CruA
KEGG ortholog K14605
Symbol: cruA
EC: 5.5.1.19

Reactions catalysed:
* gamma-Carotene <=> beta-Carotene (R03824)
* Lycopene <=> gamma-Carotene (R05341)

Pathways:
* Carotenoid biosynthesis (map00906)
* Metabolic pathways (map01100)
* Biosynthesis of secondary metabolites (map01110)

Modules:
* Zeaxanthin biosynthesis, lycopene => beta-carotene => zeaxanthin (M01045)

Functional classification:
* Enzymes > 5. Isomerases > 5.5  Intramolecular lyases > 5.5.1  Intramolecular lyases (only sub-subclass identified to date) > 5.5.1.19  lycopene beta-cyclase

Genes in model organisms:
* Synechocystis sp. PCC 6803: sll0147

References:
* Maresca JA et al. Identification of a fourth family of lycopene cyclases in photosynthetic bacteria. Proc Natl Acad Sci U S A 104:11784-9 (2007) doi:10.1073/pnas.0702984104
